Reaction: 6-(Hydroxymethyl)-2,4(1H,3H)-pteridinedione + NH4(+) = H(+) + 6-(hydroxymethyl)pterin + H2O
Mass and charge balanced.
Compounds:
- 6-(Hydroxymethyl)-2,4(1H,3H)-pteridinedione (MNXM118369; chebi:169125), C7H6N4O3, charge 0, SMILES O=C1NC(=O)C2=NC(CO)=CN=C2N1
- NH4(+) (MNXM729302; chebi:28938), H4N, charge 1, SMILES [H][N+]([H])([H])[H]
- H(+) (MNXM1; mnx:PROTON), H, charge 1, SMILES [H+]
- 6-(hydroxymethyl)pterin (MNXM819670; metacycM:CPD-26626), C7H7N5O2, charge 0, SMILES NC1=NC2=C(N=C(CO)C=N2)C(=O)N1
- H2O (WATER; mnx:WATER), H2O, charge 0, SMILES [H]O[H]

The same reaction in each source database:
- SABIO-RK: H2O + 6-Hydroxymethylpterin = NH3 + 2,4-Dihydroxy-6-hydroxymethylpteridine

Names: pterin deaminase
EC numbers: 3.5.4.11 (pterin deaminase)
Source identifiers: SABIO-RK 14223
MetaNetX MNXR172119
